Ortholog: retinoblastoma-associated protein
KEGG ortholog K06618
Symbol: RB1

Pathways:
Endocrine resistance (map01522)
Cell cycle (map04110)
Cellular senescence (map04218)
Cushing syndrome (map04934)
Hepatitis C (map05160)
Hepatitis B (map05161)
Human cytomegalovirus infection (map05163)
Human papillomavirus infection (map05165)
Human T-cell leukemia virus 1 infection (map05166)
Kaposi sarcoma-associated herpesvirus infection (map05167)
Epstein-Barr virus infection (map05169)
Pathways in cancer (map05200)
Viral carcinogenesis (map05203)
Chemical carcinogenesis - receptor activation (map05207)
Pancreatic cancer (map05212)
Glioma (map05214)
Prostate cancer (map05215)
Melanoma (map05218)
Bladder cancer (map05219)
Chronic myeloid leukemia (map05220)
Small cell lung cancer (map05222)
Non-small cell lung cancer (map05223)
Breast cancer (map05224)
Hepatocellular carcinoma (map05225)
Gastric cancer (map05226)

Diseases:
Chronic myeloid leukemia (H00004)
Small cell lung cancer (H00013)
Esophageal cancer (H00017)
Bladder cancer (H00022)
Osteosarcoma (H00036)
Glioma (H00042)
Hepatocellular carcinoma (H00048)
Retinoblastoma (H01513)

Functional classification:
KEGG Orthology (KO) > Brite Hierarchies > Protein families: metabolism > Protein phosphatases and associated proteins
KEGG Orthology (KO) > Brite Hierarchies > Protein families: genetic information processing > Transcription factors
Protein phosphatases and associated proteins > Protein serine/threonine phosphatases > Phosphoprotein phosphatases (PPPs) > Protein phosphatase-1 > PP1-interacting proteins (PIPs)
Transcription factors > Eukaryotic type > Other transcription factors > Pocket domain Rb

Genes in model organisms:
Homo sapiens (human): RB1
Mus musculus (house mouse): Rb1
Rattus norvegicus (rat): Rb1
Danio rerio (zebrafish): rb1

References:
Lees JA et al. The retinoblastoma protein is phosphorylated on multiple sites by human cdc2. EMBO J 10:4279-90 (1991) PMID:1756735
Ren S and Rollins BJ. Cyclin C/cdk3 promotes Rb-dependent G0 exit. Cell 117:239-51 (2004) doi:10.1016/S0092-8674(04)00300-9
Lee WH et al. Human retinoblastoma susceptibility gene: cloning, identification, and sequence. Science 235:1394-9 (1987) PMID:3823889
